Dizocilpine Maleate
organism not stated, Comparative Toxicogenomics Database, MeSH D016291

Dizocilpine Maleate results in decreased susceptibility to protein:
- NTS (PMID 12064480)

Interactions in context:
- Dizocilpine Maleate inhibits the reaction [NTS protein results in increased phosphorylation of PPP1R1B protein] (PMID 12064480)
- [Bicuculline co-treated with 4-Aminopyridine co-treated with Dizocilpine Maleate] results in decreased susceptibility to PLAT protein (PMID 19911010)
- [Potassium Chloride co-treated with Dizocilpine Maleate] results in decreased susceptibility to PLAT protein (PMID 19911010)
